matrix metalloproteinase 19 (MMP19)
Organism: Homo sapiens

Receptors in cell-cell communication lists:
1. xxx: listed by Kirouac 2010